# TCF3 (transcription factor 3)

Organism: Homo sapiens
Source: OmniPath curated transcription factor targets

Targets, with the resources that list them (24):
- AICDA (activation induced cytidine deaminase): CollecTRI, DoRothEA, GEREDB, TRRUST; PMID 16785535, 18203819
- BAX (BCL2 associated X, apoptosis regulator): ARACNe-GTEx, DoRothEA, KEGG, KEGG-MEDICUS
- BBC3 (BCL2 binding component 3): ARACNe-GTEx, CollecTRI, DoRothEA, ReMap, SIGNOR, TRRUST; PMID 23684607
- CD38 (CD38 molecule): CollecTRI, DoRothEA, ExTRI, HTRI, HTRIdb, NTNU.Curated; PMID 21212793, 21551245
- CD4 (CD4 molecule): CollecTRI, DoRothEA, ExTRI, NTNU.Curated, TRRUST; PMID 17486074, 8355705
- CDH1 (cadherin 1): CollecTRI, DoRothEA, ExTRI, NTNU.Curated, Pavlidis2021, SIGNOR, TRRUST; PMID 11309385, 12508111, 16273209, 17490644, 20053763, 23555842, 26212009
- CDK6 (cyclin dependent kinase 6): CollecTRI, DoRothEA, ReMap, TRRUST; PMID 21788410
- CDKN1A (cyclin dependent kinase inhibitor 1A): CollecTRI, DoRothEA, ExTRI, NTNU.Curated, Pavlidis2021, SIGNOR, TRRUST; PMID 11080812, 11585922, 12493738, 15555546, 15856770, 17617061, 18211587, 19125693 and 7 more
- CDKN2A (cyclin dependent kinase inhibitor 2A): CollecTRI, DoRothEA, ExTRI, HTRI, HTRIdb, NTNU.Curated; PMID 15138269, 20194619
- CDKN2C (cyclin dependent kinase inhibitor 2C): KEGG-MEDICUS
- CR2 (complement C3d receptor 2): CollecTRI, DoRothEA, DoRothEA-A, HTRI, HTRIdb, SIGNOR, TRRUST; PMID 11739509
- EXO1 (exonuclease 1): CollecTRI, DoRothEA, ExTRI, TRRUST; PMID 19698732
- IGFBP6 (insulin like growth factor binding protein 6): PAZAR; PMID 14737101
- IL5RA (interleukin 5 receptor subunit alpha): CollecTRI, DoRothEA, TRRUST; PMID 19231596
- INS (insulin): CollecTRI, DoRothEA, ExTRI, NTNU.Curated, TRRUST; PMID 10567574, 10636926, 11756538, 15862113, 15885879, 16055439, 16099819, 16825292 and 7 more
- LCK (LCK proto-oncogene, Src family tyrosine kinase): DoRothEA, HOCOMOCO, KEGG, KEGG-MEDICUS
- MB (myoglobin): DoRothEA, PAZAR; PMID 9571041
- MYC (MYC proto-oncogene, bHLH transcription factor): CollecTRI, DoRothEA, NTNU.Curated, TRRUST; PMID 21788410, 22384858, 22564737
- NFKBIL1 (NFKB inhibitor like 1): CollecTRI, DoRothEA, HTRI, HTRIdb; PMID 15473256
- POLB (DNA polymerase beta): KEGG-MEDICUS
- POU5F1 (POU class 5 homeobox 1): CollecTRI, DoRothEA, ExTRI, NTNU.Curated, TRRUST; PMID 18467660, 21725619
- RAG1 (recombination activating 1): CollecTRI, DoRothEA, Pavlidis2021, TRRUST; PMID 1714414, 21655267
- SCT (secretin): CollecTRI, DoRothEA, HTRI, HTRIdb; PMID 15118068
- VPREB1 (V-set pre-B cell surrogate light chain 1): CollecTRI, DoRothEA, ExTRI, PAZAR, Pavlidis2021; PMID 11994467, 9252117
